Reaction: hydroxyacetone (MNXM1744) + ATP (MNXM3) = H(+) (MNXM1) + hydroxyacetone phosphate (MNXM4013) + ADP (MNXM40333)
Mass and charge balanced.
Compounds:
- hydroxyacetone (MNXM1744; chebi:27957), C3H6O2, charge 0, SMILES CC(=O)CO
- ATP (MNXM3; chebi:30616), C10H12N5O13P3, charge -4, SMILES NC1=NC=NC2=C1N=CN2[C@@H]1O[C@H](COP(=O)([O-])OP(=O)([O-])OP(=O)([O-])[O-])[C@@H](O)[C@H]1O
- H(+) (MNXM1; mnx:PROTON), H, charge 1, SMILES [H+]
- hydroxyacetone phosphate (MNXM4013; chebi:57290), C3H5O5P, charge -2, SMILES CC(=O)COP(=O)([O-])[O-]
- ADP (MNXM40333; chebi:456216), C10H12N5O10P2, charge -3, SMILES NC1=NC=NC2=C1N=CN2[C@@H]1O[C@H](COP(=O)([O-])OP(=O)([O-])[O-])[C@@H](O)[C@H]1O

The same reaction in each source database:
- SABIO-RK: ATP + Hydroxyacetone = ADP + Hydroxyacetone phosphate

Names: glycerone kinase
EC numbers: 2.7.1.29 (glycerone kinase)
Source identifiers: SABIO-RK 15486
MetaNetX MNXR194925
